Curated chemical-gene interactions, Comparative Toxicogenomics Database
Organism: Gallus gallus

The compound results in decreased expression of mRNA:
- CYP7A1, HNF4A (PMID 15629111)

Compound: Clotrimazole (MeSH D003022)
